MNXR184522: L-2-hydroxycarboxylate dehydrogenase [NAD(P)(+)]

Reaction: NAD(P) + (S)-2-Hydroxyacid = NAD(P)H + 2-Oxo-carboxylates
Not balanced or not checked.
Compounds:
- NAD(P) (MNXM137; metacycM:NAD-P-OR-NOP), C21H25N7O14P2*, charge -1, SMILES [*]O[C@@H]1[C@H](O)[C@@H](COP(=O)([O-])OP(=O)([O-])OC[C@H]2O[C@@H]([N+]3=CC=CC(C(N)=O)=C3)[C@H](O)[C@@H]2O)O[C@H]1N1C=NC2=C(N)N=CN=C21
- (S)-2-Hydroxyacid (MNXM732791; seedM:cpd12147), C2H2O3*, charge -1, SMILES [*][C@H](O)C(=O)[O-]
- NAD(P)H (MNXM162231; metacycM:NADH-P-OR-NOP), C21H26N7O14P2*, charge -2, SMILES [*]O[C@@H]1[C@H](O)[C@@H](COP(=O)([O-])OP(=O)([O-])OC[C@H]2O[C@@H](N3C=CCC(C(N)=O)=C3)[C@H](O)[C@@H]2O)O[C@H]1N1C=NC2=C1N=CN=C2N
- 2-Oxo-carboxylates (MNXM481104; seedM:cpd21904), C2O3*, charge -1, SMILES [*]C(=O)C(=O)[O-]
EC numbers: 1.1.1.375 (L-2-hydroxycarboxylate dehydrogenase [NAD(P)(+)])

The same reaction in each source database:
- ModelSEED rxn42281: (S)-2-Hydroxyacid + NAD-P-OR-NOP = H+ + 2-Oxo-carboxylates + NADH-P-OR-NOP
